Sulfasalazine Drug Metabolism Action Pathway (PW144902)

Organism: Homo sapiens
Category: Drug Action

Compounds and other labels in the diagram
Sulfasalazine